SPN93 targets serine proteases of the Toll proteolytic cascade in beetle larvae
93-kDa Twin-domain Serine Protease Inhibitor (Serpin) Has a Regulatory Function on the Beetle Toll Proteolytic Signaling Cascade. Rui Jiang, et al. J Biol Chem. 2011 Oct 7;286(40):35087-35095. PMC3186399, F8

SPN93 targets serine proteases of the Toll proteolytic cascade in beetle larvae. The β-1,3-glucan bound by GNBP3 recruits zymogen form of MSP and activates the protease cascade composed of MSP, SAE, and SPE (). Activated SPE converts pro-Spätzle into processed Spätzle leading to the production of AMPs via the Toll receptor-mediated signaling pathway and also initiates the melanin synthesis by activation of pro-phenoloxidase (pro-PO) and pro-serine protease homolog 1 (pro-SPH1) via a PO-SPH1 melanization complex. The N-terminal serpin domain of twin-domain serpin SPN93 inactivates aSPE, whereas the C-terminal domain inactivates aMSP and aSAE.

Text mining of the figure suggests these Homo sapiens genes: B3GNT2, ANK1, SNCAIP, TLR4, APRT, MFAP1
